Organism: Escherichia coli (strain K12)

Sub-pathway: GDP-L-fucose from GDP-alpha-D-mannose
Step 1 of 2: GDP-mannose 4,6-dehydratase, gene gmd (b2053), UniProt P0AC88, EC 4.2.1.47
  GDP-alpha-D-mannose = GDP-4-dehydro-alpha-D-rhamnose + H2O [RHEA:23820] PMID:9257704
  Cofactors: NADP(+)
  Function: Catalyzes the conversion of GDP-D-mannose to GDP-4-dehydro-6-deoxy-D-mannose.
  Evidence for the pathway: experimental (PMID:9257704)
Step 2 of 2: GDP-L-fucose synthase, gene fcl (b2052), UniProt P32055, EC 1.1.1.271
  GDP-beta-L-fucose + NADP(+) = GDP-4-dehydro-alpha-D-rhamnose + NADPH + H(+) [RHEA:18885] PMID:10480878, PMID:11021971, PMID:9473059
  Regulation: Subject to product inhibition by NADP and GDP-fucose.
  Location: Cytoplasm
  Function: Catalyzes the two-step NADP-dependent conversion of GDP-4-dehydro-6-deoxy-D-mannose to GDP-fucose, involving an epimerase and a reductase reaction.
  Evidence for the pathway: experimental (PMID:9473059)

Pathway: GDP-L-fucose biosynthesis via de novo pathway (nucleotide-sugar biosynthesis) in Escherichia coli (strain K12).
